BLASING_3H-NO3_UP
Arabidopsis thaliana, PlantGSEA

Induced-3h-NO3 (Table S 6 PubmedID:16299223)

The diurnal cycle strongly influences many plant metabolic and physiological processes. Arabidopsis thaliana rosettes were harvested six times during 12-h-light/12-h-dark treatments to investigate changes in gene expression using atH1 arrays. Diagnostic gene sets were identified from published or in-house expression profiles of the response to light, sugar, nitrogen, and water deficit in seedlings and 4 h of darkness or illumination at ambient or compensation point [CO2]. Many sugar-responsive genes showed large diurnal expression changes, whose timing matched that of the diurnal changes of sugars. A set of circadian-regulated genes also showed large diurnal changes in expression. Comparison of published results from a free-running cycle with the diurnal changes in Columbia-0 (Col-0) and the starchless phosphoglucomutase (pgm) mutant indicated that sugars modify the expression of up to half of the clock-regulated genes. Principle component analysis identified genes that make large contributions to diurnal changes and confirmed that sugar and circadian regulation are the major inputs in Col-0 but that sugars dominate the response in pgm. Most of the changes in pgm are triggered by low sugar levels during the night rather than high levels in the light, highlighting the importance of responses to low sugar in diurnal gene regulation. We identified a set of candiDate regulatory genes that show robust responses to alterations in sugar levels and change markedly during the diurnal cycle.

Authors: Liming Lai and Xijin Ge
Collection: Literature

Genes (196):
A/N-InvD, AAP3, ACA1, ACA4, ACP4, AGP17, ANNAT7, AO, APR2, ARR7, ASE2, ASN2, AT1G03220, AT1G16170, AT1G25550, AT1G32920, AT1G33055, AT1G49450, AT1G49500, AT1G51380, AT1G67910, AT1G68670, AT1G73600, AT1G74870, AT1G80380,
AT1G80440, AT2G10940, AT2G21210, AT2G21220, AT2G22200, AT2G28780, AT2G30670, AT2G48080, AT3G01260, AT3G06530, AT3G07350, AT3G10530, AT3G15450, AT3G15630, AT3G16560, AT3G18560, AT3G18600, AT3G19030, AT3G22660, AT3G25790, AT3G28510, AT3G45160, AT3G46880, AT3G47980, AT3G51350,
AT3G60750, AT3G62040, AT3G62930, AT4G03500, AT4G04940, AT4G09620, AT4G15660, AT4G15680, AT4G15690, AT4G15700, AT4G18340, AT4G25835, AT4G32950, AT4G33960, AT4G34290, AT4G34750, AT4G34760, AT4G36010, AT4G37180, AT4G38340, AT4G38840, AT4G38860, AT4G39675, AT4G39780, AT5G08360,
AT5G09800, AT5G10210, AT5G14580, AT5G18600, AT5G18840, AT5G19120, AT5G19970, AT5G22920, AT5G39590, AT5G41670, AT5G42830, AT5G52050, AT5G54130, AT5G54170, AT5G59080, AT5G60680, AT5G62340, AT5G62720, AT5G65660, ATL15, BAP1, BAT1, BBX14, BCA4, BEE2,
BGLU47, BOR1, BT2, BT5, bZIP, bZIP3, CA2, CGA1, CIA2, CIPK3, CKX4, CLC-A, CLE2, CP29, CRF2, CRF5, CRK30, CYP707A2, CYP735A2, CYP79B3, CYP90D1, DIN10, DiT1, DWF4, ENODL2,
EXPA1, EXPA10, EXPA15, EXPA5, FIB2, G6PD2, G6PD3, GA3OX1, GDU1, GDU4, GER1, GER3, GLR2.1, GLT1, GLYI4, GRP3S, GRXS13, GSTF14, HB1, HBI1, HDA3, HDT4, HMA2, HRS1, HSP17.6II,
IPT3, LBD37, LBD38, LBD39, LBD4, LEA3, MAPKKK14, MBD3, MDAR6, MEE14, MYB48, NAC080, NAS1, NAS2, NIA1, NIR1, NRT1.5, NRT2.2, NRT2:1, NSN1, PEN1, PGM, PMT6, PP2-A9, PPC3,
RFNR1, RFNR2, RR3, RVE2, scpl31, SKOR, SULTR1;2, SULTR3;5, SWEET2, TAR2, TCH4, TGA1, TIP2;3, TOM7-2, TPPB, TPS9, TRA2, UMAMIT22, UPM1, WR3, ZFP4
